Reaction: Cholesterol ester (from FULLR2) (MNXM10930) [side 1] = Cholesterol ester (from FULLR2) (MNXM10930) [side 2]
Mass and charge balanced. Transport between compartments.
Compounds:
- Cholesterol ester (from FULLR2) (MNXM10930; biggM:xolest2_hs), C28H45O2*, charge 0, SMILES [*]C(=O)O[C@H]1CC[C@@]2(C)C(=CC[C@H]3[C@@H]4CC[C@H]([C@H](C)CCCC(C)C)[C@@]4(C)CC[C@@H]32)C1

The same reaction in each source database:
- BiGG: Cholesterol ester (from FULLR2) [model boundary] = Cholesterol ester (from FULLR2) [extracellular]
- BiGG: Cholesterol ester (from FULLR2) [lysosome] = Cholesterol ester (from FULLR2) [extracellular]
- BiGG: Cholesterol ester (from FULLR2) [endoplasmic reticulum] = Cholesterol ester (from FULLR2) [cytosol]
- BiGG: Cholesterol ester (from FULLR2) [endoplasmic reticulum] = Cholesterol ester (from FULLR2) [lysosome]
- BiGG: Cholesterol ester (from FULLR2) [cytosol] = Cholesterol ester (from FULLR2) [extracellular]

Names: Cholesterol ester (from FULLR2) exchange; HMR 0019; HMR 0020; HMR 3597; Cholesterol ester transporter

Source identifiers: BiGG EX_xolest2_hs_e, BiGG HMR_0019, BiGG HMR_0020, BiGG HMR_3597, BiGG XOLEST2te
MetaNetX MNXR105236
